# SENP8
Organism: Homo sapiens
Identifier: Q96LD8
Protein name: Sentrin-specific protease 8

Regulation collected from pathway and interaction resources:
1. AR (Androgen receptor) regulates transcription of SENP8 [HTRIdb; PMID 20610535]
2. FOXP3 (Forkhead box protein P3) regulates transcription of SENP8 [HTRIdb; PMID 20554955]
3. Binding partners, no direction known: NEDD8 [BioGRID, HINT, HPRD, Lit-BM-17, SPIKE; PMID 12759363, 15567417, 19328766, 15775960, 17440617, 30804002, 34642328, 17145710]

Intercellular roles and location: intracellular, receptor